Relations of Homo sapiens TPSG1 in Comparative Toxicogenomics Database, through Pathway Commons
Pathway Commons computed the links between genes from records about chemicals. Many just mean that two genes share a chemical or a treatment in the cited papers.

TPSG1 has its expression controlled by NOG [PMID 27188386].
TPSG1 is affected by 17beta-estradiol [PMID 20823114]; 5-azacytidine [PMID 20823114]; N(alpha)-methyl-L-tryptophan [PMID 31054353]; Resveratrol [PMID 23557933]; aflatoxin B1 [PMID 22100608, 30157460]; atrazine [PMID 22378314]; benzo[a]pyrene [PMID 27901495]; bucladesine [PMID 20823114]; cisplatin [PMID 27392435]; dorsomorphin [PMID 27188386]; iron dichloride [PMID 35984750]; medroxyprogesterone acetate [PMID 20823114]; mercury dichloride [PMID 27188386]; paracetamol [PMID 22230336, 26690555]; triclosan [PMID 30510588]; valproic acid [PMID 29154799].